Oridonin impedes breast cancer growth by blocking cells in S phase and inhibiting the PI3K/AKT/mTOR signaling pathway
Oridonin impedes breast cancer growth by blocking cells in S phase and inhibiting the PI3K/AKT/mTOR signaling pathway. Weijie Zhang, et al. Heliyon. 2023 Jul;9(7):e18046. PMC10372243, F7

Mechanistic diagram of oridonin's effects on breast cancer cells.

Possible Homo sapiens genes, matched automatically to the figure's text: PIK3CA, PIK3CB, PIK3CD, PIK3CG, PIK3R3, PIK3R4, PIK3R5, PIK3R6, PIK3R1, PIK3R2, AKT1, AKT2, AKT3, MTOR, BCAT1
